COX assembly mitochondrial protein homolog (gene CMC1, UniProt Q7Z7K0, HMDBP08244, locus 3p24.1); also called Cmc1p

Organism: Homo sapiens
Location: Mitochondrion
General function: Involved in metal ion binding
Specific function: Required for mitochondrial cytochrome c oxidase (COX) assembly and respiration. Binds copper. May be involved in copper trafficking and distribution to COX and SOD1
Domains: Cmc1 (PF08583)

Associated metabolites
Copper

References
PMID 15489334, PMID 19413330, PMID 17974005, PMID 18443040